Organism: Homo sapiens
Source: PhosphoSitePlus regulatory sites

Modified sites with a known effect (1):
- Y171 phosphorylation: TEVYGEFyPVPPPYS | domain DUF2370 | function: molecular association, regulation; phosphorylation | protein binding: LYN (induced) | note: Y167, Y177 and Y186 phosphorylation are dependent on Y171 phosphorylation | PMID 20534535

Protein: NDFIP2 (Nedd4 family interacting protein 2)
Protein type: Adaptor/scaffold; Membrane protein, integral; Membrane protein, multi-pass
UniProt: Q9NV92
